Ankrah2021 - Genome scale metabolic model of Drosophila gut microbe Acetobacter fabarum (BioModels MODEL2002040002): Fatty Acid Elongation-Saturated
Organism: Acetobacter fabarum
39 reactions and 7 genes.

1. 3-oxoacyl-[acyl-carrier-protein] reductase (n-C4:0), EC 1.1.1.100
   Acetoacetyl-ACP + H+ + NADPH <-> (3R)-3-Hydroxyacyl-[acyl-carrier protein] + NADP+  (cytoplasm)
   Genes: HK20_03135 or HK20_05215 or HK20_01370

2. 3-hydroxyacyl-[acyl-carrier-protein] dehydratase (n-C4:0), EC 4.2.1.59
   (3R)-3-Hydroxyacyl-[acyl-carrier protein] -> But-2-enoyl-[acyl-carrier protein] + H2O  (cytoplasm)
   Genes: HK20_09800

3. Enoyl-[acyl-carrier-protein] reductase (NADH) (n-C4:0), EC 1.3.1.9
   But-2-enoyl-[acyl-carrier protein] + H+ + NADH -> Butyryl-ACP (n-C4:0ACP) + NAD+  (cytoplasm)
   Genes: HK20_01200

4. 3-oxoacyl-[acyl-carrier-protein] synthase (n-C6:0), EC 2.3.1.179
   Butyryl-ACP (n-C4:0ACP) + H+ + Malonyl-[acyl-carrier protein] -> 3-Oxohexanoyl-[acyl-carrier protein] + acyl carrier protein + CO2  (cytoplasm)
   Genes: HK20_11550 or HK20_01360

5. 3-oxoacyl-[acyl-carrier-protein] reductase (n-C6:0), EC 1.1.1.100
   3-Oxohexanoyl-[acyl-carrier protein] + H+ + NADPH <-> (R)-3-Hydroxyhexanoyl-[acyl-carrier protein] + NADP+  (cytoplasm)
   Genes: HK20_03135 or HK20_05215 or HK20_01370

6. 3-hydroxyacyl-[acyl-carrier-protein] dehydratase (n-C6:0), EC 4.2.1.59
   (R)-3-Hydroxyhexanoyl-[acyl-carrier protein] -> H2O + trans-Hex-2-enoyl-[acyl-carrier protein]  (cytoplasm)
   Genes: HK20_09800

7. Enoyl-[acyl-carrier-protein] reductase (NADH) (n-C6:0), EC 1.3.1.9
   H+ + NADH + trans-Hex-2-enoyl-[acyl-carrier protein] -> Hexanoyl-ACP (n-C6:0ACP) + NAD+  (cytoplasm)
   Genes: HK20_01200

8. 3-oxoacyl-[acyl-carrier-protein] synthase (n-C8:0), EC 2.3.1.179
   H+ + Hexanoyl-ACP (n-C6:0ACP) + Malonyl-[acyl-carrier protein] -> 3-Oxooctanoyl-[acyl-carrier protein] + acyl carrier protein + CO2  (cytoplasm)
   Genes: HK20_01360 or HK20_11550

9. 3-oxoacyl-[acyl-carrier-protein] reductase (n-C8:0), EC 1.1.1.100
   3-Oxooctanoyl-[acyl-carrier protein] + H+ + NADPH <-> (R)-3-Hydroxyoctanoyl-[acyl-carrier protein] + NADP+  (cytoplasm)
   Genes: HK20_01370 or HK20_05215 or HK20_03135

10. 3-hydroxyacyl-[acyl-carrier-protein] dehydratase (n-C8:0), EC 4.2.1.59
   (R)-3-Hydroxyoctanoyl-[acyl-carrier protein] -> H2O + trans-Oct-2-enoyl-[acyl-carrier protein]  (cytoplasm)
   Genes: HK20_09800

11. Enoyl-[acyl-carrier-protein] reductase (NADH) (n-C8:0), EC 1.3.1.9
   H+ + NADH + trans-Oct-2-enoyl-[acyl-carrier protein] -> NAD+ + Octanoyl-ACP (n-C8:0ACP)  (cytoplasm)
   Genes: HK20_01200

12. 3-oxoacyl-[acyl-carrier-protein] synthase (n-C10:0), EC 2.3.1.179
   H+ + Malonyl-[acyl-carrier protein] + Octanoyl-ACP (n-C8:0ACP) -> 3-Oxodecanoyl-[acyl-carrier protein] + acyl carrier protein + CO2  (cytoplasm)
   Genes: HK20_01360 or HK20_11550

13. 3-oxoacyl-[acyl-carrier-protein] reductase (n-C10:0), EC 1.1.1.100
   3-Oxodecanoyl-[acyl-carrier protein] + H+ + NADPH <-> (R)-3-Hydroxydecanoyl-[acyl-carrier protein] + NADP+  (cytoplasm)
   Genes: HK20_03135 or HK20_01370 or HK20_05215

14. 3-hydroxyacyl-[acyl-carrier-protein] dehydratase (n-C10:0), EC 4.2.1.59
   (R)-3-Hydroxydecanoyl-[acyl-carrier protein] -> H2O + trans-Dec-2-enoyl-[acyl-carrier protein]  (cytoplasm)
   Genes: HK20_09800

15. Enoyl-[acyl-carrier-protein] reductase (NADH) (n-C10:0), EC 1.3.1.9
   H+ + NADH + trans-Dec-2-enoyl-[acyl-carrier protein] -> Decanoyl-ACP (n-C10:0ACP) + NAD+  (cytoplasm)
   Genes: HK20_01200

16. 3-oxoacyl-[acyl-carrier-protein] synthase (n-C12:0), EC 2.3.1.179
   Decanoyl-ACP (n-C10:0ACP) + H+ + Malonyl-[acyl-carrier protein] -> 3-Oxododecanoyl-[acyl-carrier protein] + acyl carrier protein + CO2  (cytoplasm)
   Genes: HK20_01360 or HK20_11550

17. 3-oxoacyl-[acyl-carrier-protein] reductase (n-C12:0), EC 1.1.1.100
   3-Oxododecanoyl-[acyl-carrier protein] + H+ + NADPH <-> (R)-3-Hydroxydodecanoyl-[acyl-carrier protein] + NADP+  (cytoplasm)
   Genes: HK20_05215 or HK20_01370 or HK20_03135

18. 3-hydroxyacyl-[acyl-carrier-protein] dehydratase (n-C12:0), EC 4.2.1.59
   (R)-3-Hydroxydodecanoyl-[acyl-carrier protein] -> H2O + trans-Dodec-2-enoyl-[acyl-carrier protein]  (cytoplasm)
   Genes: HK20_09800

19. Enoyl-[acyl-carrier-protein] reductase (NADH) (n-C12:0), EC 1.3.1.9
   H+ + NADH + trans-Dodec-2-enoyl-[acyl-carrier protein] -> Dodecanoyl-ACP (n-C12:0ACP) + NAD+  (cytoplasm)
   Genes: HK20_01200

20. 3-oxoacyl-[acyl-carrier-protein] synthase (n-C14:0), EC 2.3.1.179
   Dodecanoyl-ACP (n-C12:0ACP) + H+ + Malonyl-[acyl-carrier protein] -> 3-Oxotetradecanoyl-[acyl-carrier protein] + acyl carrier protein + CO2  (cytoplasm)
   Genes: HK20_01360 or HK20_11550

21. 3-oxoacyl-[acyl-carrier-protein] reductase (n-C14:0), EC 1.1.1.100
   3-Oxotetradecanoyl-[acyl-carrier protein] + H+ + NADPH <-> (R)-3-Hydroxytetradecanoyl-[acyl-carrier protein] + NADP+  (cytoplasm)
   Genes: HK20_03135 or HK20_01370 or HK20_05215

22. 3-hydroxyacyl-[acyl-carrier-protein] dehydratase (n-C14:0), EC 4.2.1.59
   (R)-3-Hydroxytetradecanoyl-[acyl-carrier protein] -> H2O + trans-Tetradec-2-enoyl-[acyl-carrier protein]  (cytoplasm)
   Genes: HK20_09800

23. Enoyl-[acyl-carrier-protein] reductase (NADH) (n-C14:0), EC 1.3.1.9
   H+ + NADH + trans-Tetradec-2-enoyl-[acyl-carrier protein] -> Myristoyl-ACP (n-C14:0ACP) + NAD+  (cytoplasm)
   Genes: HK20_01200

24. 3-oxoacyl-[acyl-carrier-protein] synthase (n-C16:0), EC 2.3.1.179
   H+ + Malonyl-[acyl-carrier protein] + Myristoyl-ACP (n-C14:0ACP) -> 3-Oxohexadecanoyl-[acyl-carrier protein] + acyl carrier protein + CO2  (cytoplasm)
   Genes: HK20_11550 or HK20_01360

25. 3-oxoacyl-[acyl-carrier-protein] reductase (n-C16:0), EC 1.1.1.100
   3-Oxohexadecanoyl-[acyl-carrier protein] + H+ + NADPH <-> R-3-hydroxypalmitoyl-[acyl-carrier protein] + NADP+  (cytoplasm)
   Genes: HK20_05215 or HK20_01370 or HK20_03135

26. 3-hydroxyacyl-[acyl-carrier-protein] dehydratase (n-C16:0), EC 4.2.1.59
   R-3-hydroxypalmitoyl-[acyl-carrier protein] -> H2O + trans-Hexadec-2-enoyl-[acyl-carrier protein]  (cytoplasm)
   Genes: HK20_09800

27. Enoyl-[acyl-carrier-protein] reductase (NADH) (n-C16:0), EC 1.3.1.9
   H+ + NADH + trans-Hexadec-2-enoyl-[acyl-carrier protein] -> NAD+ + Palmitoyl-ACP (n-C16:0ACP)  (cytoplasm)
   Genes: HK20_01200

28. 3-oxoacyl-[acyl-carrier-protein] synthase (n-C18:0), EC 2.3.1.179
   H+ + Malonyl-[acyl-carrier protein] + Palmitoyl-ACP (n-C16:0ACP) -> 3-Oxooctadecanoyl-[acyl-carrier protein] + acyl carrier protein + CO2  (cytoplasm)
   Genes: HK20_01360 or HK20_11550

29. 3-oxoacyl-[acyl-carrier-protein] reductase (n-C18:0), EC 1.1.1.100
   3-Oxooctadecanoyl-[acyl-carrier protein] + H+ + NADPH <-> (R)-3-Hydroxyoctadecanoyl-[acyl-carrier protein] + NADP+  (cytoplasm)
   Genes: HK20_03135 or HK20_05215 or HK20_01370

30. 3-hydroxyacyl-[acyl-carrier-protein] dehydratase (n-C18:0), EC 4.2.1.59
   (R)-3-Hydroxyoctadecanoyl-[acyl-carrier protein] -> H2O + trans-octadec-2-enoyl-[acyl-carrier protein]  (cytoplasm)
   Genes: HK20_09800

31. Enoyl-[acyl-carrier-protein] reductase (NADH) (n-C18:0), EC 1.3.1.9
   H+ + NADH + trans-octadec-2-enoyl-[acyl-carrier protein] -> NAD+ + Octadecanoyl-ACP (n-C18:0ACP)  (cytoplasm)
   Genes: HK20_01200

32. Enoyl-[acyl-carrier-protein] reductase (NADPH) (n-C18:0), EC 1.3.1.10
   H+ + NADPH + trans-octadec-2-enoyl-[acyl-carrier protein] -> NADP+ + Octadecanoyl-ACP (n-C18:0ACP)  (cytoplasm)
   Genes: HK20_01200

33. Enoyl-[acyl-carrier-protein] reductase (NADPH) (n-C16:0), EC 1.3.1.10
   H+ + NADPH + trans-Hexadec-2-enoyl-[acyl-carrier protein] -> NADP+ + Palmitoyl-ACP (n-C16:0ACP)  (cytoplasm)
   Genes: HK20_01200

34. Enoyl-[acyl-carrier-protein] reductase (NADPH) (n-C14:0), EC 1.3.1.10
   H+ + NADPH + trans-Tetradec-2-enoyl-[acyl-carrier protein] -> Myristoyl-ACP (n-C14:0ACP) + NADP+  (cytoplasm)
   Genes: HK20_01200

35. Enoyl-[acyl-carrier-protein] reductase (NADPH) (n-C12:0), EC 1.3.1.10
   H+ + NADPH + trans-Dodec-2-enoyl-[acyl-carrier protein] -> Dodecanoyl-ACP (n-C12:0ACP) + NADP+  (cytoplasm)
   Genes: HK20_01200

36. Enoyl-[acyl-carrier-protein] reductase (NADPH) (n-C10:0), EC 1.3.1.10
   H+ + NADPH + trans-Dec-2-enoyl-[acyl-carrier protein] -> Decanoyl-ACP (n-C10:0ACP) + NADP+  (cytoplasm)
   Genes: HK20_01200

37. Enoyl-[acyl-carrier-protein] reductase (NADPH) (n-C8:0), EC 1.3.1.10
   H+ + NADPH + trans-Oct-2-enoyl-[acyl-carrier protein] -> NADP+ + Octanoyl-ACP (n-C8:0ACP)  (cytoplasm)
   Genes: HK20_01200

38. Enoyl-[acyl-carrier-protein] reductase (NADPH) (n-C6:0), EC 1.3.1.10
   H+ + NADPH + trans-Hex-2-enoyl-[acyl-carrier protein] -> Hexanoyl-ACP (n-C6:0ACP) + NADP+  (cytoplasm)
   Genes: HK20_01200

39. Enoyl-[acyl-carrier-protein] reductase (NADPH) (n-C4:0), EC 1.3.1.10
   But-2-enoyl-[acyl-carrier protein] + H+ + NADPH -> Butyryl-ACP (n-C4:0ACP) + NADP+  (cytoplasm)
   Genes: HK20_01200